AP1 adaptor complex
Homo sapiens, CORUM

This adaptor-related complex participates in a transport step different from that of AP-1. It may function at some trafficking step in the complex pathways between the TGN and the cell surface.

Functions: protein targeting; intracellular protein transport; endocytosis; vesicle budding from membrane; protein transport; vesicle organization; vesicle-mediated transport; transport vesicle
Cell line: 293 cells
Purification: two hybrid
Reference: PMID 9733768

Subunits (8):
- AP1G1 (adaptor related protein complex 1 subunit gamma 1): AP-1 complex subunit gamma-1
- AP1S1 (adaptor related protein complex 1 subunit sigma 1): AP-1 complex subunit sigma-1A
- AP1S2 (adaptor related protein complex 1 subunit sigma 2): AP-1 complex subunit sigma-2
- AP1M1 (adaptor related protein complex 1 subunit mu 1): AP-1 complex subunit mu-1
- AP1B1 (adaptor related protein complex 1 subunit beta 1): AP-1 complex subunit beta-1
- AP1G2 (adaptor related protein complex 1 subunit gamma 2): AP-1 complex subunit gamma-like 2
- AP1S3 (adaptor related protein complex 1 subunit sigma 3): AP-1 complex subunit sigma-3
- AP1M2 (adaptor related protein complex 1 subunit mu 2): AP-1 complex subunit mu-2
